SPRR2E (Homo sapiens): relations recorded in Comparative Toxicogenomics Database
Pathway Commons computed the links between genes from records about chemicals. Many just mean that two genes share a chemical or a treatment in the cited papers.

SPRR2E is affected by 2,3,7,8-tetrachlorodibenzodioxine [PMID 23152189]; Arsenic [PMID 32525701]; CGP 52608 [PMID 28238834]; benzo[a]pyrene [PMID 27901495]; beta-naphthoflavone [PMID 32151702]; cadmium dichloride [PMID 26472689]; valproic acid [PMID 29154799].
SPRR2E is in a complex with RORA.